Ortholog: tumor necrosis factor receptor superfamily member 17
KEGG ortholog K05153
Symbol: TNFRSF17, BCMA, CD269

Pathways:
- Cytokine-cytokine receptor interaction (map04060)
- Intestinal immune network for IgA production (map04672)

Functional classification:
- KEGG Orthology (KO) > Brite Hierarchies > Protein families: signaling and cellular processes > Cytokine receptors
- KEGG Orthology (KO) > Brite Hierarchies > Protein families: signaling and cellular processes > CD molecules
- Cytokine receptors > Tumor necrosis factor receptors > TNF receptor superfamily
- CD molecules > Proteins

Genes in model organisms:
- Homo sapiens (human): TNFRSF17
- Mus musculus (house mouse): Tnfrsf17
- Rattus norvegicus (rat): Tnfrsf17
- Danio rerio (zebrafish): tnfrsf17

Cross-references:
- GO: 0005031

References:
- Hatzoglou A et al. TNF receptor family member BCMA (B cell maturation) associates with TNF receptor-associated factor (TRAF) 1, TRAF2, and TRAF3 and activates NF-kappa B, elk-1, c-Jun N-terminal kinase, and p38 mitogen-activated protein kinase. J Immunol 165:1322-30 (2000) doi:10.4049/jimmunol.165.3.1322
